Participants:
- decanoate ester: CHEBI:87658; formula C10H19O2R, charge 0; SMILES *OC(=O)CCCCCCCCC
- H2O [water]: CHEBI:15377; formula H2O, charge 0; SMILES O
- an aliphatic alcohol [aliphatic alcohol]: CHEBI:2571; formula HOR, charge 0; SMILES *O
- decanoate: CHEBI:27689; formula C10H19O2, charge -1; SMILES CCCCCCCCCC(=O)[O-]
- H(+) [hydron]: CHEBI:15378; formula H, charge 1; SMILES [H+]
Reaction SMILES (left to right): *OC(=O)CCCCCCCCC.[H]O[H]>>*O.CCCCCCCCCC(=O)[O-].[H+]
Status: approved, chemically balanced.

Enzymes curated in Swiss-Prot (12 proteins, 2 organisms):
- Mycobacterium tuberculosis (strain ATCC 25618 / H37Rv): lipV, Lipase LipV (L0TC47; experimental; PMID:24234750); lipJ, Bifunctional lipase/adenylate cyclase LipJ (O07732; experimental; PMID:33960821); Rv0518, GDSL lipase Rv0518 (O33363; experimental; PMID:31125644); lipU, Esterase LipU (O53424; experimental; PMID:28164792, PMID:28327423); lipI, Esterase LipI (P71668; experimental; PMID:27154903); lipL, Esterase/beta-lactamase LipL (P71778; experimental; PMID:26672466); lipN, Carboxylic ester hydrolase LipN (P95125; experimental; PMID:26212120); lipC, Esterase LipC (P96402; experimental; PMID:22038913); Rv1288, Esterase Rv1288 (P9WM39; experimental; PMID:30560095); cut7, Carboxylesterase Culp1 (P9WP43; physiological direction left-to-right; experimental; PMID:20103719)
- Thermobifida fusca (Thermomonospora fusca): cut_1, Cutinase cut1 (G8GER6; physiological direction left-to-right; experimental; PMID:23604968); cut2, Cutinase cut2 (Q6A0I4; physiological direction left-to-right; experimental; PMID:23604968)

Literature: PMID:28164792, PMID:27154903, PMID:20103719, PMID:26212120, PMID:24234750, PMID:11029590, PMID:23383323, PMID:30560095

These participants make up RHEA:47360: decanoate ester + H2O = an aliphatic alcohol + decanoate + H(+)
Gene Ontology function: GO:0106435 carboxylesterase activity
Specific form of: a fatty acid ester + H2O = an aliphatic alcohol + a fatty acid + H(+) (RHEA:59388)
